Relations of Homo sapiens RESF1 in Comparative Toxicogenomics Database, through Pathway Commons
This database curates links between chemicals and genes. Its gene-to-gene pairs are inferred by rule, often only because both genes are linked to the same chemical, so the cited papers may not show a direct effect.

RESF1 has its state changed by AQP7 [PMID 11972053, 32406909]; AQP9 [PMID 11972053, 19341753, 32406909]; AS3MT [PMID 28537708, 32406909]; CTSL [PMID 23968587, 32406909]; GSTO1 [PMID 16930657, 32406909]; PNP [PMID 12928150, 19248796, 32406909]; SLCO1B1 [PMID 16479312, 32406909].
RESF1 is affected by 2,3,7,8-tetrachlorodibenzodioxine [PMID 20106945, 21632981]; 2-palmitoylglycerol [PMID 37199045]; Copper [PMID 20971185]; FR900359 [PMID 37730182]; all-trans-retinoic acid [PMID 20488242, 21934132]; aristolochic acid A [PMID 33212167]; arsenite(3-) [PMID 32406909]; bisphenol A [PMID 31601247]; caffeine [PMID 35688186]; cisplatin [PMID 27392435]; copper(II) sulfate [PMID 19549813]; dicrotophos [PMID 28302478]; entinostat [PMID 27188386]; formaldehyde [PMID 20655997]; fulvestrant [PMID 31601247]; geldanamycin [PMID 26705709]; indometacin [PMID 16984733]; nickel atom [PMID 25583101]; nickel sulfate [PMID 22714537]; perfluorooctane-1-sulfonic acid [PMID 27153767]; quercetin [PMID 21632981]; tris(2-butoxyethyl) phosphate [PMID 29024780]; urethane [PMID 28818685]; valproic acid [PMID 23179753, 25192806, 25979313, 27188386]; vorinostat [PMID 27188386].
RESF1 is in a complex with G3BP1.